Automatic matches of the figure's words to Homo sapiens gene names (unchecked): CDK4, DNMT1, KRAS, CXCL10, CXCL9, CXCL16, CD4

Caption: The related mechanism by which CDK4/6 inhibitors regulate the tumor immune microenvironment. (A) The CDK4/6 inhibitor abemaciclib reduces DNMT1 gene expression via the RB-E2F pathway, leading to decreased ERV methylation and the activation of “viral mimicry” responses. This stimulates type III interferon production, up-regulates the expression of IFN-sensitive genes and enhances antigen presentation in tumor cells. Consequently, CD8+ T cells are activated and proliferate, while Tregs are significantly reduced in the tumor microenvironment. (B) Knockout of CDK6 increased the nuclear NFAT4 level in tumor cells, thereby increasing IL-2 production and T-cell activation. Treatment with palbociclib or trilaciclib increased the levels of Th1 cytokines (CXCL9, CXCL10, IFN-γ, IL-16, and CXCL16), improving CTL chemotaxis to tumors. CDK4/6 inhibitors activated CTL/Th1 responses, and the cytotoxicity of CTLs toward tumor cells was enhanced. (C) Combination treatment with trametinib and palbociclib can induce the secretion of SASP factors by tumor cells through the NF-κB pathway, which promotes the recruitment and activation of NK cells and stimulates the immune surveillance of NK cells in Kras mutant lung cancer. In Kras mutant pancreatic ductal adenocarcinoma, SASP induction can lead to multiple vascular remodeling events and the activation of vascular endothelial cells, increase vascular permeability and perfusion, and increase the sensitivity of tumor cells to gemcitabine. Moreover, the number and activity of CD8+ T cells are increased in tumor tissues, but these cells rapidly become exhausted after infiltration into the tumor. Combined anti-PD-1 therapy can reawaken T cells and trigger antitumor immunity
Paper: The roles of cell cycle proteins in regulating the tumor immune microenvironment. Qingbo Zhu, et al. Genes Dis. 2026 Jan;13(1). PMC12528906, F5
Pathway figure: Related mechanism by which CDK4/6 inhibitors regulate the tumor immune microenvironment
